iECOK1_1307: Cysteine Metabolism
Organism: Escherichia coli IHE3034
14 reactions and 25 genes.

1. Alanyl aminopeptidase (cys-gly), EC 3.4.11.2, 3.4.13.18, 3.4.11.23, 3.4.11.1, 3.4.13.-
   Cys Gly + H2O -> L-Cysteine + Glycine  (cytosol)
   Genes: pepD or pepN or pepA or pepB

2. Cysteine Desulfhydrase, EC 4.4.1.28, 4.4.1.8, 4.4.1.1
   L-Cysteine + H2O -> Hydrogen sulfide + Ammonium + Pyruvate  (cytosol)
   Genes: tnaA or metC

3. Cysteine synthase, EC 2.5.1.47, 2.5.1.65
   O-Acetyl-L-serine + Hydrogen sulfide -> Acetate + L-Cysteine + H+  (cytosol)
   Genes: cysK or cysM

4. D-cysteine desulfhydrase, EC 4.4.1.15
   D-Cysteine + H2O -> Hydrogen sulfide + Ammonium + Pyruvate  (cytosol)
   Genes: dcyD

5. L-cysteine sulfinic acid desulfurase, EC 4.1.1.12, 4.4.1.1
   3-Sulfino-L-alanine + 2 H+ -> L-Alanine + Sulfur dioxide  (cytosol)
   Genes: csdA

6. 3-mercaptopyruvate sulfurtransferase, EC 2.8.1.2
   Hydrogen cyanide + Mercaptopyruvate -> H+ + Pyruvate + Thiocyanate  (cytosol)
   Genes: sseA

7. Sulfate adenyltransferase, EC 2.7.7.4
   ATP + GTP + H2O + Sulfate -> Adenosine 5'-phosphosulfate + GDP + Phosphate + Diphosphate  (cytosol)
   Genes: cysN and cysD

8. Adenylyl-sulfate kinase, EC 2.7.1.25
   Adenosine 5'-phosphosulfate + ATP -> ADP + H+ + 3'-Phosphoadenylyl sulfate  (cytosol)
   Genes: cysC

9. Phosphoadenylyl-sulfate reductase (thioredoxin), EC 1.8.4.8
   3'-Phosphoadenylyl sulfate + Reduced thioredoxin -> 2 H+ + Adenosine 3',5'-bisphosphate + Sulfite + Oxidized thioredoxin  (cytosol)
   Genes: (cysH and ECOK1_2926) or (cysH and trx)

10. 3',5'-bisphosphate nucleotidase, EC 3.1.3.7, 3.1.3.97
   H2O + Adenosine 3',5'-bisphosphate -> AMP + Phosphate  (cytosol)
   Genes: cysQ

11. Sulfite reductase (NADPH2), EC 1.8.1.2
   5 H+ + 3 NADPH + Sulfite -> 3 H2O + Hydrogen sulfide + 3 NADP+  (cytosol)
   Genes: cysI and cysJ

12. Phosphoadenylyl-sulfate reductase (glutaredoxin), EC 1.8.4.8
   Glutaredoxin (reduced) + 3'-Phosphoadenylyl sulfate -> Glutaredoxin (oxidized) + 2 H+ + Adenosine 3',5'-bisphosphate + Sulfite  (cytosol)
   Genes: (cysH and grxA) or (cysH and grxB) or (cysH and ECOK1_1773) or (cysH and grxC)

13. Serine O-acetyltransferase, EC 2.3.1.30
   Acetyl-CoA + L-Serine <-> O-Acetyl-L-serine + CoA  (cytosol)
   Genes: cysE

14. S-sulfo-L-cysteine sulfite lyase
   2 Reduced glutathione + S-Sulfo-L-cysteine -> L-Cysteine + Oxidized glutathione + H+ + Sulfite  (cytosol)